Protein: CLDN7 (claudin 7)
Species: Homo sapiens
Database: PhosphoSitePlus regulatory sites
Protein type: Cell adhesion; Membrane protein, integral; Membrane protein, multi-pass
UniProt: O95471

Modified sites with a known effect (1):
- S204 phosphorylation: VPRSYPKsNSSKEYV | process: apoptosis, induced | note: increased sensitivity to cisplatin | PMID 23433123
